Structure-specific endonuclease subunit slx1 (gene SLX1, UniProt Q9P7M3, HMDBP13944)

Organism: Schizosaccharomyces pombe 972h-
EC: 3.1.-.-
Specific function: Catalytic subunit of the slx1-slx4 structure-specific endonuclease that resolves DNA secondary structures generated during DNA repair and recombination. Has endonuclease activity towards branched DNA substrates, introducing single-strand cuts in duplex DNA close to junctions with ss-DNA. Has a preference for stem-loop (SL) and splayed arm Y structures. Introduces a single-strand cut in duplex DNA on the 3' side of a double-strand/single-strand junction with respect to the single-strand moving 3' to 5' away from the junction. Plays a critical role in maintaining the integrity of the ribosomal DNA (rDNA) loci, where it has a role in re-starting stalled replication forks. The complex initiates homologous recombination (HR) events, used to maintain rDNA copy number, in the rDNA repeats that are processed by a mechanism that requires rad22, but not rhp51. It is also required for suppression of methyl methanesulfonate (MMS) and UV-C irradiation hypersensitivity of the structural maintenance of chromosome (SMC) protein mutant, smc6-74, by overexpression of brc1. Has Holliday junction resolvase activity in vitro.
Domains: GIY-YIG (PF01541)

Associated metabolites
Methyl methanesulfonate

Gene Ontology
Biological process: double-strand break repair via homologous recombination; replication fork processing; maintenance of rDNA
Cellular component: Slx1-Slx4 complex; rDNA protrusion
Molecular function: metal ion binding; 5'-flap endonuclease activity; ds/ssDNA junction-specific dsDNA endonuclease activity; double-stranded DNA endodeoxyribonuclease activity; crossover junction endodeoxyribonuclease activity

References
PMID 19596236, PMID 11859360, PMID 14528010, PMID 15972456, PMID 16467377, PMID 17277362